Pathway figure: Rhizosphere-induced genes in Rlv3841 metabolic pathways
Paper: Adaptation of Rhizobium leguminosarum to pea, alfalfa and sugar beet rhizospheres investigated by comparative transcriptomics. Vinoy K Ramachandran, et al. Genome Biol. 2011;12(10):R106-R106. PMC3333776, F2

Caption: Rhizosphere-induced genes in Rlv3841 metabolic pathways. Bold lines show reactions encoded by genes induced (by three-fold or more, P ≤ 0.05) and are color coded for the rhizospheres: black, all; green, pea-specific; red, alfalfa-specific; blue, legume-specific; purple, alfalfa and sugar beet. An induced gene is also considered to be elevated in further rhizospheres where expression was elevated by two-fold or more (Additional file ). Where more than one enzyme carries out a reaction the color reflects the gene elevated in most rhizospheres. Asterisks indicate compounds imported by a transport system whose expression was elevated (Figure 1). aGenes are part of an induced operon and elevated ≥ 1.3-fold; bgenes induced ≥ 3-fold, P ≤ 0.11; cgenes elevated ≥ 2.2-fold, P ≤ 0.05. Dotted lines and boxed genes show those down-regulated (≤ 0.3-fold, P ≤ 0.05) relative to glucose-grown cells. Expression is considered to be down-regulated in all rhizospheres if ≤ 0.5-fold. Reactions carried out by genes slightly down-regulated (0.4- to 0.8-fold; Additional file ) are shown by a thin grey line. The dichloroethane pathway shown in italics is speculative. Genes underlined have been mutated and results of their competitiveness in the rhizosphere are shown in Additional file . DHAP, dihydroxyacetone phosphate; ED, Entner-Doudoroff; TCA, tricarboxylic acid.
